MNXR180560: JM_Cre_627

Reaction: glycine (MNXM29) [side 1] + ATP (MNXM3) [side 1] = glycine (MNXM29) [side 2] + ADP (MNXM40333) [side 1]
Not balanced or not checked. Transport between compartments.
Compounds:
- glycine (MNXM29; chebi:57305), C2H5NO2, charge 0, SMILES [NH3+]CC(=O)[O-]
- ATP (MNXM3; chebi:30616), C10H12N5O13P3, charge -4, SMILES NC1=NC=NC2=C1N=CN2[C@@H]1O[C@H](COP(=O)([O-])OP(=O)([O-])OP(=O)([O-])[O-])[C@@H](O)[C@H]1O
- ADP (MNXM40333; chebi:456216), C10H12N5O10P2, charge -3, SMILES NC1=NC=NC2=C1N=CN2[C@@H]1O[C@H](COP(=O)([O-])OP(=O)([O-])[O-])[C@@H](O)[C@H]1O

The same reaction in each source database:
- ModelSEED rxn34108 (JM_Cre_627): ATP [inside] + Glycine [inside] = ADP [inside] + Glycine [outside]
